MNXR130216: glucan 1,4-alpha-glucosidase

Reaction: beta-D-glucose (MNXM1364060) + Amylose (MNXM727739) = Starch (MNXM725899) + H2O (WATER)
Not balanced or not checked.
Compounds:
- beta-D-glucose (MNXM1364060; chebi:15903), C6H12O6, charge 0, SMILES OC[C@H]1O[C@@H](O)[C@H](O)[C@@H](O)[C@@H]1O
- Amylose (MNXM727739; sabiorkM:1529), C6H10O5*2, charge 0, SMILES [*]O[C@H]1O[C@H](CO)[C@@H]([*])[C@H](O)[C@H]1O
- Starch (MNXM725899; sabiorkM:3044), C12H20O11*2, charge 0, SMILES [*]OC1OC(CO)C(OC2OC(CO)C(O[*])C(O)C2O)C(O)C1O
- H2O (WATER; mnx:WATER), H2O, charge 0, SMILES [H]O[H]
EC numbers: 3.2.1.3 (glucan 1,4-alpha-glucosidase)

The same reaction in each source database:
- SABIO-RK 11012: H2O + Starch = beta-D-Glucose + Amylose
